Possible mechanism of the light-rise of the EOG
Review of the clinical electrooculogram - Part 1: Mechanism of the Light-Rise. Paul A. Constable, et al. Doc Ophthalmol. 2026 Apr 15;152(3). PMC13194270, F3

A possible mechanism of the light-rise of the EOG. In this proposed model, cell swelling and decreased metabolic rate enable the release of ATP via vesicular transport from the RPE. ATP binds to the apical purinergic P2Y2 G-protein coupled receptor. Conformational changes in the G-protein initiate the generation of the intracellular second messenger (IP3) through membrane bound phosphatidylinositol 4,5-bisphosphate (PIP2). IP3 triggers release of intracellular calcium stores from the endoplasmic reticulum which then gates open the basolateral calcium activated chloride channel anoctamin which depolarizes the basolateral membrane. This increases the trans-epithelial potential as well as the standing potential that is recorded clinically as the light-rise. The role of bestrophin is central to the re-uptake of cytosolic calcium for transport into the endoplasmic reticulum via the active endoplasmic reticulum calcium ATPase pump. Bestrophin links to and regulates calcium entry via the L-type calcium channel and transports chloride into the endoplasmic reticulum to increase the electrochemical driving force for calcium entry into the endoplasmic reticulum. In this model the dark trough is the reversal of the biochemical pathway with a decrease in ATP and cell volume linked to an increased metabolic demand of the RPE to regulate the ions of the sub-retinal space. At this stage the identity of ATP as ‘the’ light-rise substance, and this possible pathway is yet to be verified experimentally
